# CymR regulon

Organism: Clostridium tetani E88
Source: RegPrecise 3
Regulator type: Transcription factor
Regulation mode: repressor
Size: 1 genes in 1 operons
Method: comparative genomics reconstruction; positions are relative to the first gene's start codon

Regulated operons:
- cymR. Site: ATAATCATACTAAACATATAGGAATAG at -40 (score 5.8). Genes: cymR (CTC01344): Predicted transcriptional regulator of cysteine synthase, Rrf2 family.

Biological process: Cysteine metabolism
Regulator family: Rrf2
Regulator locus tag: CTC01344
Regulog: CymR - Clostridia-1
